A drug

Properties:
* Formula: C16H17BrN2. 2HCl. H2O
* Exact mass: 406.0214
* Mol weight: 408.16

Efficacy:
* Antidepressant

Class:
* Neuropsychiatric agent
* DG01659  Selective serotonin reuptake inhibitor (SSRI)

The drug described above: Zimeldine hydrochloride (USAN)
KEGG drug D06367
Also called: Zimeldine hydrochloride hydrate

Classification:
* Anatomical Therapeutic Chemical (ATC) classification > N NERVOUS SYSTEM > N06 PSYCHOANALEPTICS > N06A ANTIDEPRESSANTS > N06AB Selective serotonin reuptake inhibitors > N06AB02 Zimeldine
* Drug groups > Neuropsychiatric agent > DG01659  Selective serotonin reuptake inhibitor (SSRI)

Comment:
* ATC code: N06AB02

Cross-references:
* CAS: 61129-30-4
* PubChem: 47208024
* LigandBox: D06367
